Possible Homo sapiens genes, matched automatically to the figure's text: TLR2, TLR6, TLR5, TLR4, TLR3, MYD88

Caption: PRR signaling in testicular cells. Several TLRs, including TLR2–TLR6, are expressed and functional in Sertoli cells.,, TLR3, TLR4, MDA5 and RIG-I initiate the innate immune response in Leydig cells., TLR3, TLR11 and MDA5 are functional in germ cells.,, After ligand recognition, the TLR conformation changes due to the recruitment of adaptors, including the MyD88 and/or the TRIF. All other TLRs exclusively initiate the MyD88-dependent pathway, except for TLR3 and TLR4. TLR3 exclusively triggers the TRIF-dependent pathway. TLR4 initiates both the MyD88- and TRIF-dependent pathways. MDA5 and RIG-I activation recruits IPS-1, thus initiating the IPS-1-dependent signaling pathway. Different PRR signaling pathways activate multiple transcription factors, including AP1 and NF-κB, to induce pro-inflammatory cytokine expression, as well as IRFs, for induction of type 1 IFN-α/β. AP1, activator protein 1; IFN, interferon; IPS-1, IFN-β promoter stimulator 1; IRF, interferon regulatory factor; MDA5, melanoma differentiation-associated protein 5; MyD88, myeloid differentiation protein 88; PRR, pattern recognition receptor; RIG-I, retinoic acid-inducible gene I; TLR, Toll-like receptor; TRIF, Toll/IL-1 receptor domain-containing adaptor protein-inducing interferon-β.
Paper: Testicular defense systems: immune privilege and innate immunity. Shutao Zhao, et al. Cell Mol Immunol. 2014 Sep;11(5):428-437. PMC4197207, F3
Pathway figure: PRR signaling in testicular cells
